MNXR196799: reaction in the MetaNetX namespace

Reaction: keto-D-fructose (MNXM1363863) = beta-D-fructose (MNXM1364098)
Mass and charge balanced.

The same reaction in each source database:
- MetaCyc RXN-14515: keto-D-fructose => beta-D-fructofuranose
